MNXR203112: reaction in the MetaNetX namespace

Reaction: pyruvate + D-glyceraldehyde = 2-dehydro-3-deoxy-L-galactonate
Mass and charge balanced.
Compounds:
- pyruvate (MNXM23; chebi:15361), C3H3O3, charge -1, SMILES CC(=O)C(=O)[O-]
- D-glyceraldehyde (MNXM435; chebi:17378), C3H6O3, charge 0, SMILES O=C[C@H](O)CO
- 2-dehydro-3-deoxy-L-galactonate (MNXM91910; chebi:75545), C6H9O6, charge -1, SMILES O=C([O-])C(=O)C[C@H](O)[C@@H](O)CO

The same reaction in each source database:
- Rhea 80055: D-glyceraldehyde + pyruvate = 2-dehydro-3-deoxy-L-galactonate
